CBSS-196620.1.peg.2477 (SEED subsystem)

Functional roles, each with the reactions it catalyses.

Delta-1-pyrroline-5-carboxylate dehydrogenase (EC 1.5.1.12)
  rxn00183: H2O + NAD + L-Glutamate5-semialdehyde => NADH + L-Glutamate + 2 H+
  rxn00503: 2 H2O + NAD + 1-Pyrroline-5-carboxylate => NADH + L-Glutamate + H+
N-succinyldiaminopimelate aminotransferase (EC 2.6.1.17)
  rxn03087: 2-Oxoglutarate + N-Succinyl-L-2,6-diaminopimelate <=> L-Glutamate + N-Succinyl-L-2-amino-6-oxopimelate
Maltose O-acetyltransferase (EC 2.3.1.79)
  rxn01133: Acetyl-CoA + Maltose <=> CoA + Acetyl-maltose
Dehydrosqualene synthase (EC 2.5.1.-)
  rxn11684: 2 Farnesyldiphosphate => 2 PPi + Dehydrosqualene
Copper-translocating P-type ATPase (EC 3.6.3.4)
  rxn05528: H2O [inside] + ATP [inside] + Cu2+ [inside] => ADP [inside] + Phosphate [inside] + Cu2+ [outside] + H+ [inside]
  rxn10481: H2O [inside] + ATP [inside] + Cu2+ [outside] => ADP [inside] + Phosphate [inside] + Cu2+ [inside] + H+ [inside]
Ferrous iron transport protein B
  rxn05555: H2O [inside] + ATP [inside] + Fe+2 [outside] => ADP [inside] + Phosphate [inside] + H+ [inside] + Fe+2 [inside]

Class: Clustering-based subsystems